AMP biosynthesis via de novo pathway in Staphylococcus aureus (strain NCTC 8325 / PS 47)

Class: Purine metabolism

Sub-pathway: AMP from IMP
Step 2 of 2: Adenylosuccinate lyase, gene purB (SAOUHSC_02126), UniProt Q2G2S0, EC 4.3.2.2
  N(6)-(1,2-dicarboxyethyl)-AMP => fumarate + AMP [RHEA:16853]
  (2S)-2-[5-amino-1-(5-phospho-beta-D-ribosyl)imidazole-4-carboxamido]succinate => 5-amino-1-(5-phospho-beta-D-ribosyl)imidazole-4-carboxamide + fumarate [RHEA:23920]
